PALLD (palladin, cytoskeletal associated protein)
Signalling relations curated in SPIKE. Organism: Homo sapiens.

- Upstream: ATM regulates (effect not stated) PALLD by phosphorylation [Matsuoka 2007, PMID 17525332]